# AV-COVID-19 Drug Metabolism (SMP0129990)

Organism: Homo sapiens
Category: Metabolite Pathway / Metabolic

## Compounds and other labels in the diagram
Amino acids; Protein